PDHB (Homo sapiens): relations recorded in Comparative Toxicogenomics Database
Pathway Commons computed the links between genes from records about chemicals. Many just mean that two genes share a chemical or a treatment in the cited papers.

PDHB has its state changed by AQP7 [PMID 11972053, 32406909]; AQP9 [PMID 11972053, 19341753, 32406909]; AS3MT [PMID 28537708, 32406909]; CTSL [PMID 23968587, 32406909]; GSTO1 [PMID 16930657, 32406909]; PNP [PMID 12928150, 19248796, 32406909]; SLCO1B1 [PMID 16479312, 32406909].
PDHB is affected by (-)-epigallocatechin 3-gallate [PMID 22079256]; 1-chloro-2,4-dinitrobenzene; 2-amino-14,16-dimethyloctadecan-3-ol [PMID 32044396]; Bisphenol B [PMID 34186270]; Delta(9)-tetrahydrocannabinol [PMID 32103029]; Lactic Acid [PMID 30851411]; aristolochic acid A [PMID 33212167]; arsenite(3-) [PMID 32406909]; azaspiracid [PMID 28939011]; bisphenol A [PMID 29275510, 34186270, 34947998, 37567409]; bisphenol F [PMID 34186270]; cadmium atom [PMID 35301059]; cobalt dichloride [PMID 19376846]; copper(II) sulfate [PMID 19549813]; cyclosporin A [PMID 20106945, 25562108]; desferrioxamine B [PMID 19515424]; dicrotophos [PMID 28302478]; ethanol [PMID 29432896]; ethyl methanesulfonate [PMID 23649840]; ferric ammonium citrate [PMID 19515424]; imatinib methanesulfonate [PMID 19208803]; isotretinoin [PMID 20436886]; ivermectin [PMID 32959892]; methyl methanesulfonate [PMID 23649840]; oxidopamine [PMID 19763263].
PDHB is affected by potassium chromate [PMID 22079256]; quartz [PMID 27917503]; rotenone [PMID 19763263]; sarin [PMID 19522546]; silicon dioxide [PMID 27917503]; sodium arsenite [PMID 21925251, 29319823]; thapsigargin [PMID 22378314]; valproic acid [PMID 17963808, 23179753, 25979313]; zoledronic acid [PMID 28871336].
PDHB is in a complex with G3BP1.